Pathway figure: Integrated Analysis of Transcriptome and Metabolome Reveals Distinct Responses of Pelteobagrus fulvidraco against Aeromonas veronii Infection at Invaded and Recovering Stage
Paper: Integrated Analysis of Transcriptome and Metabolome Reveals Distinct Responses of Pelteobagrus fulvidraco against Aeromonas veronii Infection at Invaded and Recovering Stage. Xianhui Ning, et al. Int J Mol Sci. 2022 Sep;23(17):10121. PMC9456318, F9
Text mining of the figure suggests these Homo sapiens genes: INS, PTEN, NLK, SKP2, MDM2, SMAR, CDK2, BNIP3, KLF2, ATG12, ATM

Caption: FoxO signaling pathway enriched by both genes and metabolites in group IN (a) and RE (b). Based on the pathway model in integrated analysis between transcriptome and metabolome of Aeromonas veronii-yellow catfish, FoxO signaling pathway was enriched by both genes and metabolites at invaded stage and recovering stage. For convenience, “IN”, and “RE” indicate the A. veronii-infected groups at invaded stage and recovering stage, respectively.
